SANT-1 compound
organism not stated, Comparative Toxicogenomics Database, MeSH C468919

Interactions in context:
- SANT-1 compound inhibits the reaction [1,4-diaminocyclohexane analog results in increased expression of GLI1 mRNA] (PMID 24973920)
